PerR regulon
Streptococcus sanguinis SK36, RegPrecise 3

Biological process: Iron homeostasis; Manganese homeostasis; Oxidative stress response
Effector: Iron ion, (Fe2+); Manganese ion, (Mn2+); Hydrogen peroxide
Regulator family: FUR
Regulator locus tag: SSA_0686
Regulog: PerR - Streptococcaceae
Regulator type: Transcription factor
Regulation mode: repressor
Size: 9 genes in 6 operons
Method: comparative genomics reconstruction; positions are relative to the first gene's start codon

Regulated operons:
Operon pcl
  Site: TTATAATCATTATAA at -227 (score 5.9)
  pcl (SSA_0299): Predicted membrane protein
Operon mgrA
  Sites: TTAGAAGCATTATAA at -71 (score 5.3); TTAGAATCATTATAA at -35 (score 5.9)
  mgrA (SSA_0644): Non-specific DNA-binding protein / Iron-binding ferritin-like antioxidant protein / Ferroxidase (EC 1.16.3.1)
Operon perR
  Site: TTACAATCATTCTTA at -83 (score 5)
  perR (SSA_0686): Peroxide stress response transcriptional regulator PerR, Fur family
Operon trxB
  Site: TTAGAATAATTCTAG at -39 (score 5)
  trxB (SSA_1865): Thioredoxin reductase (EC 1.8.1.9)
Operon fhuA-fhuD
  Site: TTAGAAAAATTTTTA at -68 (score 4.7)
  fhuA (SSA_1741): Ferrichrome ABC transporter, ATP-binding protein
  fhuD (SSA_1742): Ferrichrome ABC transporter, substrate-binding protein
Operon mntC-mntB-mntA
  Site: TTATATTAATTTTAG at -54 (score 4.4)
  mntC (SSA_0262): Manganese ABC transporter, ATP-binding protein
  mntB (SSA_0261): Manganese ABC transporter, permease protein
  mntA (SSA_0260): Manganese ABC transporter, substrate binding protein
